phosphatidylinositol transfer class IIB subfamily
KEGG ortholog K28834
Symbol: PITPNC1

## Genes in model organisms
- Homo sapiens (human): PITPNC1
- Drosophila melanogaster (fruit fly): Dmel_CG17818
- Rattus norvegicus (rat): Pitpnc1
